Complex: Nuclear origin recognition complex
Organism: Mus musculus
Complex Portal accession: CPX-1915
Also called: Nuclear origin of replication recognition complex; ORC

Binds and encircles origins of replication. DNA-binding is ATP-dependent, however specific DNA sequences that define origins of replication have not yet been identified. ORC recruits CDC6 and CDT1 to promote the loading of the MCM2-7 mini-chromosome maintenance complex (CPX-2940) onto chromatin to form the pre-replication complex necessary to initiate DNA replication. ORC is dynamically assembled and disassembled during the cell cycle. The complex is formed in an ATP-dependent manner at the exit from anaphase of mitosis and the complex binds to chromatin in an ORC1-dependent manner. ORC is disassemnbled in S phase, either by degradation of ORC1 or by a process involving ATP hydrolysis in the complex. ORC1 is thought to be regenerated and to cooperate with ORC4 to initiate a new cycle of pre-RC formation.

Properties: Subunits Orc1-5 form a partial ring capable of encircling DNA. Adjacent ORC subunits associate in a double-layer arrangement through interfaces between the winged-helix domain in one layer and the AAA+ domains in another with ATP-binding sites sandwiched between the Orc1-4, Orc4-5, and Orc5-3 AAA+ interfaces. only the Orc1-4 site exhibits ATPase activity. Orc2-5 has a compact, stable structure which opens into more dynamic conformations on binding to Orc1. A hinge at the Orc5-Orc3 interface may facilitate ORC binding to DNA. The composition and subunit dynamics of the complex may vary.

Gene Ontology: DNA replication origin binding (GO:0003688); nuclear origin of replication recognition complex (GO:0005664); nuclear origin of replication recognition complex (GO:0005664); DNA replication initiation (GO:0006270); ATP hydrolysis activity (GO:0016887)

Components:
Orc4 (Origin recognition complex subunit 4, UniProt O88708)
Orc2 (Origin recognition complex subunit 2, UniProt Q60862)
Orc3 (Origin recognition complex subunit 3, UniProt Q9JK30)
Orc6 (Origin recognition complex subunit 6, UniProt Q9WUJ8)
Orc5 (Origin recognition complex subunit 5, UniProt Q9WUV0)
Orc1 (Origin recognition complex subunit 1, UniProt Q9Z1N2)

Evidence: biological system reconstruction evidence based on orthology evidence used in manual assertion (ECO:0005544)
References: PMID 12045100